Functional roles, each with the reactions it catalyses.

Glucose-1-phosphatase (EC 3.1.3.10)
  rxn00221: H2O + Glucose-1-phosphate => Phosphate + D-Glucose
Glucokinase (EC 2.7.1.2)
  rxn00216: ATP + D-Glucose <=> ADP + H+ + D-glucose-6-phosphate
  rxn01169: ATP + beta-D-Glucose <=> ADP + H+ + beta-D-Glucose 6-phosphate
Hexokinase (EC 2.7.1.1)
  rxn00216: ATP + D-Glucose <=> ADP + H+ + D-glucose-6-phosphate
  rxn01169: ATP + beta-D-Glucose <=> ADP + H+ + beta-D-Glucose 6-phosphate
Glucose-6-phosphate 1-dehydrogenase (EC 1.1.1.49)
  rxn00604: NADP + D-glucose-6-phosphate <=> NADPH + H+ + 6-phospho-D-glucono-1-5-lactone
  rxn01975: NADP + beta-D-Glucose 6-phosphate <=> NADPH + H+ + 6-phospho-D-glucono-1-5-lactone
6-phosphogluconolactonase (EC 3.1.1.31)
  rxn01476: H2O + 6-phospho-D-glucono-1-5-lactone => H+ + 6-Phospho-D-gluconate
6-phosphogluconolactonase (EC 3.1.1.31), eukaryotic type
  rxn01476: H2O + 6-phospho-D-glucono-1-5-lactone => H+ + 6-Phospho-D-gluconate
6-phosphogluconate dehydrogenase, decarboxylating (EC 1.1.1.44)
  rxn01115: NADP + 6-Phospho-D-gluconate <=> NADPH + CO2 + D-Ribulose5-phosphate
  rxn11040: NAD + 6-Phospho-D-gluconate <=> NADH + CO2 + D-Ribulose5-phosphate
2-dehydro-3-deoxyphosphogluconate aldolase (EC 4.1.2.14)
  rxn00328: 4-Hydroxy-2-oxoglutarate <=> Pyruvate + Glyoxalate
  rxn03884: 2-Keto-3-deoxy-6-phosphogluconate <=> Pyruvate + Glyceraldehyde3-phosphate
Pyruvate kinase (EC 2.7.1.40)
  rxn00148: ATP + Pyruvate <=> ADP + Phosphoenolpyruvate + H+
Enolase (EC 4.2.1.11)
  rxn00459: 2-Phospho-D-glycerate <=> H2O + Phosphoenolpyruvate
Aldehyde dehydrogenase (EC 1.2.1.3)
  rxn00506: H2O + NAD + Acetaldehyde => NADH + Acetate + 2 H+
  rxn00653: H2O + NAD + 3-Aminopropanal => NADH + 2 H+ + beta-Alanine
  rxn01286: H2O + NAD + D-Glyceraldehyde => NADH + 2 H+ + Glycerate
  rxn01459: H2O + NADP + 4-Aminobutanal => NADPH + 2 H+ + GABA
  rxn01851: H2O + NAD + 4-Aminobutanal => NADH + 2 H+ + GABA
  rxn02853: H2O + NAD + Imidazole acetaldehyde => NADH + H+ + 4-Imidazoleacetate
  rxn05734: H2O + NAD + Glyoxalate <=> NADH + 2 H+ + Oxalate
  rxn05735: H2O + NAD + Aminoacetaldehyde => NADH + Glycine + 2 H+
Uronate isomerase (EC 5.3.1.12)
  rxn01080: Glucuronate <=> D-Fructuronate
  rxn01457: D-Galacturonate <=> D-Tagaturonate
D-mannonate oxidoreductase (EC 1.1.1.57)
  rxn01775: NAD + D-Mannonate <=> NADH + H+ + D-Fructuronate
2,3-bisphosphoglycerate-independent phosphoglycerate mutase (EC 5.4.2.1)
  rxn01106: 2-Phospho-D-glycerate <=> 3-Phosphoglycerate
2,3-bisphosphoglycerate-independent phosphoglycerate mutase, archaeal type (EC 5.4.2.1)
  rxn01106: 2-Phospho-D-glycerate <=> 3-Phosphoglycerate
Phosphoglycerate mutase (EC 5.4.2.1)
  rxn01106: 2-Phospho-D-glycerate <=> 3-Phosphoglycerate
Phosphoglycerate kinase (EC 2.7.2.3)
  rxn01100: ATP + 3-Phosphoglycerate <=> ADP + 1,3-Bisphospho-D-glycerate
NAD-dependent glyceraldehyde-3-phosphate dehydrogenase (EC 1.2.1.12)
  rxn00781: NAD + Phosphate + Glyceraldehyde3-phosphate <=> NADH + H+ + 1,3-Bisphospho-D-glycerate
  rxn01331: H2O + NAD + D-Erythrose4-phosphate => NADH + 2 H+ + 4-Phosphoerythronate
Altronate hydrolase (EC 4.2.1.7)
  rxn01122: D-Altronate => H2O + 2-keto-3-deoxygluconate
2-dehydro-3-deoxygluconate kinase (EC 2.7.1.45)
  rxn01123: ATP + 2-keto-3-deoxygluconate <=> ADP + H+ + 2-Keto-3-deoxy-6-phosphogluconate
Non-phosphorylating glyceraldehyde-3-phosphate dehydrogenase (NADP) (EC 1.2.1.9)
  rxn00779: H2O + NADP + Glyceraldehyde3-phosphate => NADPH + 2 H+ + 3-Phosphoglycerate
D-glycerate 2-kinase (EC 2.7.1.-)
  rxn01102: ATP + Glycerate <=> ADP + H+ + 3-Phosphoglycerate
L-arabinolactonase (EC 3.1.1.15)
  rxn01830: H2O + L-Arabinono-1,4-lactone => H+ + L-Arabinonate
Mannonate dehydratase (EC 4.2.1.8)
  rxn03885: D-Mannonate => H2O + 2-keto-3-deoxygluconate
Gluconolactonase (EC 3.1.1.17)
  rxn01107: H2O + Gluconolactone => H+ + GLCN
Gluconate dehydratase (EC 4.2.1.39)
  rxn01121: GLCN => H2O + 2-keto-3-deoxygluconate
Glucose 1-dehydrogenase (EC 1.1.1.47)
  rxn01108: NAD + beta-D-Glucose <=> NADH + H+ + Gluconolactone
  rxn01109: NADP + beta-D-Glucose <=> NADPH + H+ + Gluconolactone
Aldose 1-epimerase (EC 5.1.3.3)
  rxn01171: D-Glucose <=> beta-D-Glucose
Gluconokinase (EC 2.7.1.12)
  rxn01275: ATP + GLCN <=> ADP + H+ + 6-Phospho-D-gluconate
Phosphogluconate dehydratase (EC 4.2.1.12)
  rxn01477: 6-Phospho-D-gluconate => H2O + 2-Keto-3-deoxy-6-phosphogluconate
Glyceraldehyde-3-phosphate: ferredoxin oxidoreductase (EC 1.2.7.6)
  rxn07191: H2O + Glyceraldehyde3-phosphate + Oxidizedferredoxin <=> 3 H+ + 3-Phosphoglycerate + Reducedferredoxin
Glucose dehydrogenase, PQQ-dependent (EC 1.1.5.2)
  rxn10116: H2O [inside] + D-Glucose [inside] + Ubiquinone-8 [outside] => H+ [inside] + GLCN [inside] + Ubiquinol-8 [outside]

Name of this SEED subsystem: Entner-Doudoroff Pathway
Class: Carbohydrates > Central carbohydrate metabolism